Pla2g4a: innate immunity interactions
Curated in InnateDB. Organism: Mus musculus.

- Cav1 physically associates with Pla2g4a (physical association). anti bait coimmunoprecipitation, neuron, brain, PMID 17583757
- Pla2g4a physically associates with Cav1 (physical association). anti bait coimmunoprecipitation, hippocampus, PMID 14561756
- Pla2g4a physically associates with Cav1 (physical association). cosedimentation through density gradient, hippocampus, PMID 14561756
- Pla2g4a physically associates with Itgb3 (physical association). anti bait coimmunoprecipitation, platelet, peripheral blood, PMID 18840708